Thymidylate kinase (gene DTYMK, UniProt P23919, HMDBP00083, locus 2q37.3); also called dTMP kinase

Organism: Homo sapiens
Type: enzyme
EC: 2.7.4.9
General function: Involved in thymidylate kinase activity
Specific function: Catalyzes the conversion of dTMP to dTDP.
Domains: Thymidylate_kin (PF02223)

Reactions
reaction R02094 (experimental data)
reaction R02098 (experimental data)

Associated metabolites
dUDP; dUMP; dTDP; 5-Thymidylic acid; Adenosine triphosphate; ADP; Thymidine 3',5'-cyclic monophosphate

Pathways
dTTP biosynthesis; Pyrimidine metabolism (map00240)

Gene Ontology
Biological process: cell proliferation; cellular response to growth factor stimulus; cell cycle; nucleobase-containing small molecule interconversion; dTDP biosynthetic process; dTTP biosynthetic process
Cellular component: cytosol
Function: binding; catalytic activity; phosphotransferase activity, phosphate group as acceptor; transferase activity; transferase activity, transferring phosphorus-containing groups; nucleoside binding; purine nucleoside binding; adenyl nucleotide binding; adenyl ribonucleotide binding; atp binding; thymidylate kinase activity
Molecular function: ATP binding; nucleoside phosphate kinase activity; thymidylate kinase activity
Process: metabolic process; nitrogen compound metabolic process; cellular nitrogen compound metabolic process; nucleobase, nucleoside, nucleotide and nucleic acid metabolic process; nucleobase, nucleoside and nucleotide metabolic process; nucleoside phosphate metabolic process; nucleotide metabolic process; pyrimidine nucleotide metabolic process; pyrimidine nucleotide biosynthetic process; pyrimidine nucleoside diphosphate biosynthetic process; pyrimidine deoxyribonucleoside diphosphate biosynthetic process; dtdp biosynthetic process

References
PMID 15489334, PMID 19608861, PMID 19413330, PMID 2017365, PMID 8024690, PMID 12614151